PHF1 (PHD finger protein 1)
Signalling relations curated in SPIKE. Organism: Homo sapiens.

Downstream: PHF1 activates (+) the regulation of H3 by PRC2 by mrna stability, acting on SUZ12 [Sarma 2008, PMID 18285464]
Interacts with: EZH2 (IP) [PMID 16189514]; RBPMS (IP) [PMID 16189514, 16713569]; THAP1 (IP) [PMID 16189514, 16713569]